Organism: Stutzerimonas stutzeri (strain A1501) (Pseudomonas stutzeri)

Sub-pathway: L-histidine from 5-phospho-alpha-D-ribose 1-diphosphate
Step 1 of 9: ATP phosphoribosyltransferase regulatory subunit, gene hisZ (PST_3664), UniProt A4VQN6
  Location: Cytoplasm
  Function: Required for the first step of histidine biosynthesis. May allow the feedback regulation of ATP phosphoribosyltransferase activity by histidine.
  Evidence for the pathway: by sequence model
Step 2 of 9: Phosphoribosyl-ATP pyrophosphatase, gene hisE (PST_0336), UniProt A4VGE1, EC 3.6.1.31
  1-(5-phospho-beta-D-ribosyl)-ATP + H2O = 1-(5-phospho-beta-D-ribosyl)-5'-AMP + diphosphate + H(+) [RHEA:22828]
  Location: Cytoplasm
  Evidence for the pathway: by sequence model
Step 3 of 9: Phosphoribosyl-AMP cyclohydrolase, gene hisI (PST_0337), UniProt A4VGE2, EC 3.5.4.19
  1-(5-phospho-beta-D-ribosyl)-5'-AMP + H2O = 1-(5-phospho-beta-D-ribosyl)-5-[(5-phospho-beta-D-ribosylamino)methylideneamino]imidazole-4-carboxamide [RHEA:20049]
  Cofactors: Mg(2+), Zn(2+)
  Location: Cytoplasm
  Function: Catalyzes the hydrolysis of the adenine ring of phosphoribosyl-AMP.
  Evidence for the pathway: by sequence model
Step 4 of 9: 1-(5-phosphoribosyl)-5-[(5-phosphoribosylamino)methylideneamino] imidazole-4-carboxamide isomerase, gene hisA (PST_4088), UniProt A4VRW0, EC 5.3.1.16
  1-(5-phospho-beta-D-ribosyl)-5-[(5-phospho-beta-D-ribosylamino)methylideneamino]imidazole-4-carboxamide = 5-[(5-phospho-1-deoxy-D-ribulos-1-ylimino)methylamino]-1-(5-phospho-beta-D-ribosyl)imidazole-4-carboxamide [RHEA:15469]
  Location: Cytoplasm
  Evidence for the pathway: by sequence model
Step 5 of 9: Imidazole glycerol phosphate synthase subunit HisF, gene hisF (PST_4087), UniProt A4VRV9, EC 4.3.2.10
  5-[(5-phospho-1-deoxy-D-ribulos-1-ylimino)methylamino]-1-(5-phospho-beta-D-ribosyl)imidazole-4-carboxamide + L-glutamine = D-erythro-1-(imidazol-4-yl)glycerol 3-phosphate + 5-amino-1-(5-phospho-beta-D-ribosyl)imidazole-4-carboxamide + L-glutamate + H(+) [RHEA:24793]
  Location: Cytoplasm
  Evidence for the pathway: by sequence model
Step 6 of 9: Imidazoleglycerol-phosphate dehydratase, gene hisB (PST_4090), UniProt A4VRW2, EC 4.2.1.19
  D-erythro-1-(imidazol-4-yl)glycerol 3-phosphate = 3-(imidazol-4-yl)-2-oxopropyl phosphate + H2O [RHEA:11040]
  Location: Cytoplasm
  Evidence for the pathway: by sequence model

Pathway: L-histidine biosynthesis (amino-acid biosynthesis) in Stutzerimonas stutzeri (strain A1501) (Pseudomonas stutzeri).
